Working model for the role of USP4 in the negative regulation of TNFAlpha-induced TAK1 polyubiquitnation and NFKB activation
USP4 targets TAK1 to downregulate TNFα-induced NF-κB activation. Y-H Fan, et al. Cell Death Differ. 2011 Oct;18(10):1547-1560. PMC3136563, F12

A working model for the role of USP4 in the negative regulation of TNFα-induced TAK1 polyubiquitnation and NF-κB activation. On binding of TNFα, TNFR1 recruits several adaptor proteins including TRAF2, cIAP1/2 and RIPK1 to form a complex that subsequently leads to Lys63-linked polyubiquitination of TRAF2 and RIPK1. Possibly, the Lys63-linked TRAF2 polyubiquitination further recruits and activates TAK1 through binding of the TAK1 regulatory subunits TAB2 and TAB3 to the Lys63-polyubiquitinated chains. After recruitment of TAK1 to the TNFR1 complex, TRAF2 along with its cofactor S1P polyubiquitinate and activates TAK. Then, TNFR1 complex recruits IKK complex via Lys63-polyubiquitinated TAK1 and RIPK1. Activated TAK1 triggers the activation of the IKK, JNK and p38 MAPK, which leads to activation of NF-κB and AP-1. After TNFα stimulation, USP4 binds to the activated TAK1 and deubiquitinates TAK1 to disrupt TAK1/IKKs complex and inhibits TAK1-mediated downstream signaling pathway. Besides USP4, other deubiquitinases (A20, Cezanne, CYLD, USP21, USP15 and USP11) have been suggested to negatively regulate TNFα-induced NF-κB activation

Text mining of the figure suggests these Homo sapiens genes: TNF, CYLD, USP21, USP15, USP11, TRADD, TRAF2, TRAF5, TAB2, TAB3, TAB1, USP4, IK, RELA, REL
